D-erythro-D-gluco-octose alpha-1,8-bisphosphate (cpd34481) in ModelSEED biochemistry

formula C8H14O14P2, charge -4, mass 396.138; SMILES O=P([O-])([O-])OC[C@@H](O)[C@@H](O)C1O[C@H](OP(=O)([O-])[O-])[C@H](O)[C@@H](O)[C@@H]1O; InChIKey WOBAQQGZCMXPPG-DYFRRQRXSA-J

Synonyms: octose 1,8-bisphosphate

MetaCyc CPD-17017

Formed in:
- ATP + D-erythro-D-gluco-octose 8-phosphate <=> ADP + H+ + D-erythro-D-gluco-octose alpha-1,8-bisphosphate (rxn43335)
Consumed in:
- H2O + D-erythro-D-gluco-octose alpha-1,8-bisphosphate <=> Phosphate + D-erythro-D-gluco-octose alpha-1-phosphate (rxn41066)